Relations between molecules in a Homo sapiens pathway from Biofactoid.
The pairs below are inferred automatically from reactions and complexes. Any citations are for those, not for the pair itself.

Each of ALKBH5, SRC, XPO1 changes the state of GCLM.
Found in complexes with one another: ALKBH5, SRC, XPO1.

Genes (4): ALKBH5, GCLM, SRC, XPO1

Pathway: EGFR promotes ALKBH5 nuclear retention to attenuate N6-methyladenosine and protect against ferroptosis in glioblastoma.